IC-asc-C9-AMP + CoA = IC-asc-C9-CoA + AMP + H(+)
Rhea reaction RHEA:66248

Left side:
- IC-asc-C9-AMP [IC-asc-C9-AMP(1−)]: CHEBI:166983; formula C34H44N6O13P, charge -1; SMILES C[C@H](CCCCCCC(=O)OP(=O)([O-])OC[C@H]1O[C@@H](n2cnc3c(N)ncnc32)[C@H](O)[C@@H]1O)O[C@@H]1O[C@@H](C)[C@H](OC(=O)c2c[nH]c3ccccc23)C[C@H]1O
- CoA [coenzyme A(4−)]: CHEBI:57287; formula C21H32N7O16P3S, charge -4; SMILES CC(C)(COP(=O)([O-])OP(=O)([O-])OC[C@H]1O[C@@H](n2cnc3c(N)ncnc32)[C@H](O)[C@@H]1OP(=O)([O-])[O-])[C@@H](O)C(=O)NCCC(=O)NCCS
Right side:
- IC-asc-C9-CoA [IC-asc-C9-CoA(4−)]: CHEBI:166973; formula C45H63N8O22P3S, charge -4; SMILES C[C@H](CCCCCCC(=O)SCCNC(=O)CCNC(=O)[C@H](O)C(C)(C)COP(=O)([O-])OP(=O)([O-])OC[C@H]1O[C@@H](n2cnc3c(N)ncnc32)[C@H](O)[C@@H]1OP(=O)([O-])[O-])O[C@@H]1O[C@@H](C)[C@H](OC(=O)c2c[nH]c3ccccc23)C[C@H]1O
- AMP [adenosine 5'-monophosphate(2−)]: CHEBI:456215; formula C10H12N5O7P, charge -2; SMILES Nc1ncnc2c1ncn2[C@@H]1O[C@H](COP(=O)([O-])[O-])[C@@H](O)[C@H]1O
- H(+) [hydron]: CHEBI:15378; formula H, charge 1; SMILES [H+]
Reaction SMILES (left to right): C[C@H](CCCCCCC(=O)OP(=O)([O-])OC[C@H]1O[C@@H](N2C=NC3=C2N=CN=C3N)[C@H](O)[C@@H]1O)O[C@@H]1O[C@@H](C)[C@H](OC(=O)/C2=C/NC3=C2C=CC=C3)C[C@H]1O.CC(C)(COP(=O)([O-])OP(=O)([O-])OC[C@H]1O[C@@H](N2C=NC3=C2N=CN=C3N)[C@H](O)[C@@H]1OP(=O)([O-])[O-])[C@@H](O)C(=O)NCCC(=O)NCCS>>C[C@H](CCCCCCC(=O)SCCNC(=O)CCNC(=O)[C@H](O)C(C)(C)COP(=O)([O-])OP(=O)([O-])OC[C@H]1O[C@@H](N2C=NC3=C2N=CN=C3N)[C@H](O)[C@@H]1OP(=O)([O-])[O-])O[C@@H]1O[C@@H](C)[C@H](OC(=O)/C2=C/NC3=C2C=CC=C3)C[C@H]1O.NC1=NC=NC2=C1N=CN2[C@@H]1O[C@H](COP(=O)([O-])[O-])[C@@H](O)[C@H]1O.[H+]
Status: approved, chemically balanced.
Comment: RHEA:66248 part of RHEA:66240
Specific form of: an acyl-AMP + CoA = an acyl-CoA + AMP + H(+) (RHEA:56904)

Literature: PMID:29863473
